OR5M3 (olfactory receptor, family 5, subfamily M, member 3)
Signalling relations curated in SPIKE. Organism: Homo sapiens.

- Member of: Olfactory receptors-F5 (family)